Caption: Impairment of mitochondrial function through mutation of nuo‐6 or isp‐1, which affects the mitochondrial electron transport chain, leads to the activation of the mitoUPR and nuclear localization of DAF‐16. The mitoUPR transcription factor ATFS‐1 can bind directly to innate immunity genes to increase their expression. The activation of ATFS‐1 is also sufficient to decrease food consumption. As decreasing food consumption decreases activation of the p38‐mediated innate immune signaling pathway, the ATFS‐1‐mediated decrease in food consumption should result in decreased signaling through the p38‐mediated innate immune signaling pathway. This signaling pathway terminates with the ATF‐7 transcription factor that can bind to the same genes as ATFS‐1. ATFS‐1 also acts to facilitate the nuclear localization of DAF‐16, which modulates the expression of a separate set of genes that promotes survival of bacterial pathogens and longevity. DAF‐16 acts to decrease food intake, thereby decreasing signaling through the p38‐mediated innate immune signaling pathway. DAF‐16, ATFS‐1, and all of the components of the p38‐mediated innate immune signaling pathway (NSY‐1, SEK‐1, PMK‐1, and ATF‐7) are required for the increased resistance to bacterial pathogens and increased lifespan in nuo‐6 and isp‐1 mutants.
Paper: Mild mitochondrial impairment enhances innate immunity and longevity through ATFS‐1 and p38 signaling. Juliane C Campos, et al. EMBO Rep. 2021 Dec 6;22(12):e52964. PMC8647147, F8
Pathway figure: Mild impairment of mitochondrial function increases bacterial pathogen resistance and lifespan
